A tailoring enzyme of natural product biosynthesis.

Organism: Actinoplanes missouriensis 431
Cluster: 6-anteisoheptadecyl-4-O-dihydrogeranyl-2-methoxyhydroquinone, 6-isoheptadecyl-4-O-dihydrogeranyl-2-methoxyhydroquinone, 6-isopalmityl-4-O-geranyl-2-methoxyhydroquinone, 6-palmityl-4-O-geranyl-2-methoxyhydroquinone (MIBiG BGC0001077)

Reaction 1: prenylation
  COc1cc(O)cc(CCCCCCCCCCCCC(C)C)c1O => COc1cc(OCC=C(C)CCC=C(C)CCC=C(C)C)cc(CCCCCCCCCCCCC(C)C)c1O
  reaction SMARTS: [#6:1]-[#8:2]-[#6:3]1:[#6:24](-[#8:25]):[#6:8](-[#6:9]-[#6:10]-[#6:11]-[#6:12]-[#6:13]-[#6:14]-[#6:15]-[#6:16]-[#6:17]-[#6:18]-[#6:19]-[#6:20]-[#6:21](-[#6:23])-[#6:22]):[#6:7]:[#6:5](-[#8:6]):[#6:4]:1>>[#6:1]-[#8:2]-[#6:3]1:[#6:24](-[#8:25]):[#6:8](-[#6:9]-[#6:10]-[#6:11]-[#6:12]-[#6:13]-[#6:14]-[#6:15]-[#6:16]-[#6:17]-[#6:18]-[#6:19]-[#6:20]-[#6:21](-[#6:22])-[#6:23]):[#6:7]:[#6:5](-[#8:6]-[#6]-[#6]=[#6](-[#6]-[#6]-[#6]=[#6](-[#6]-[#6]-[#6]=[#6](-[#6])-[#6])-[#6])-[#6]):[#6:4]:1
  evidence: Heterologous expression; doi:10.1002/cbic.201000628
Reaction 2: prenylation
  COc1cc(O)cc(CCCCCCCCCCCCC(C)C)c1O => COc1cc(OCC=C(C)CCC=C(C)C)cc(CCCCCCCCCCCCC(C)C)c1O
  reaction SMARTS: [#6:1]-[#8:2]-[#6:3]1:[#6:24](-[#8:25]):[#6:8](-[#6:9]-[#6:10]-[#6:11]-[#6:12]-[#6:13]-[#6:14]-[#6:15]-[#6:16]-[#6:17]-[#6:18]-[#6:19]-[#6:20]-[#6:21](-[#6:23])-[#6:22]):[#6:7]:[#6:5](-[#8:6]):[#6:4]:1>>[#6:1]-[#8:2]-[#6:3]1:[#6:24](-[#8:25]):[#6:8](-[#6:9]-[#6:10]-[#6:11]-[#6:12]-[#6:13]-[#6:14]-[#6:15]-[#6:16]-[#6:17]-[#6:18]-[#6:19]-[#6:20]-[#6:21](-[#6:22])-[#6:23]):[#6:7]:[#6:5](-[#8:6]-[#6]-[#6]=[#6](-[#6]-[#6]-[#6]=[#6](-[#6])-[#6])-[#6]):[#6:4]:1
  evidence: Heterologous expression; doi:10.1002/cbic.201000628

References: doi:10.1002/cbic.201000628

The enzyme is AgqD, UbiA-like prenyltransferase (MITE MITE0000083; uniprot I0HIZ2, genpept BAL92979.1).